Ligand: sparsentan
Type: synthetic organic, approved drug

Targets:
1. AT1 receptor [AGTR1] (antagonist, selective; pKi 9.1; human; PMID 16220969)
2. AT1 receptor [AGTR1] (antagonist; pKi 8.4; human; Dual antagonist of endothelin type A (ETA) and AT1 receptors; PMID 37022667)
3. ETA receptor [EDNRA] (antagonist, selective; pKi 8.0; human; PMID 16220969)